Type: protein
Organism: Homo sapiens

Targets:
1. [this protein] up-regulates FLII by phosphorylation at Thr818, Ser436. PMID 19293151
2. [this protein] up-regulates the activity of PIKFYVE by phosphorylation at Ser318. PMID 22470488
3. [this protein] up-regulates the activity of SCN5A by phosphorylation at Ser664, Ser484. PMID 33410863
4. [this protein] up-regulates the activity of TSC2 by phosphorylation. PMID 34911733
5. [this protein] down-regulates the activity of ARL6IP4 by phosphorylation. PMID 23201781
6. [this protein] down-regulates the activity of FOXO (protein family) by phosphorylation at Ser253. PMID 11154281
7. [this protein] down-regulates the activity of FOXO3 by phosphorylation at Ser253. PMID 11154281
8. [this protein] down-regulates the activity of GSK3A by phosphorylation at Ser21. PMID 16543730
9. [this protein] down-regulates the activity of GSK3B by phosphorylation at Ser9. PMID 12054501, PMID 16543730
10. [this protein] down-regulates the activity of NDRG1 by phosphorylation. PMID 25458846
11. [this protein] down-regulates the activity of NEDD4L by phosphorylation. PMID 15496163
12. [this protein] destabilizes PTOV1 by phosphorylation at Ser36. PMID 34654719

Regulator: SGK3
Identifier: Q96BR1
Protein name: Serine/threonine-protein kinase Sgk3